# CEPT1 (Choline/ethanolaminephosphotransferase 1, Q9Y6K0), Homo sapiens

Lipid metabolism enzyme curated in SwissLipids (SLP:000000137). Curated reactions: 11.

1. 1 1,2-dioctanoyl-sn-glycerol + 1 CDP-choline => 1 1,2-dioctanoyl-sn-glycero-3-phosphocholine + 1 CMP(2-) + 1 H+ (RHEA:54233)
2. 1 CDP-choline + 1 1,2-didecanoyl-sn-glycerol => 1 H+ + 1 CMP(2-) + 1 1,2-didecanoyl-sn-glycero-3-phosphocholine (RHEA:54237)
3. 1 1,2-di-(9Z-octadecenoyl)-sn-glycerol + 1 CDP-choline => 1 H+ + 1 1,2-di-(9Z-octadecenoyl)-sn-glycero-3-phosphocholine + 1 CMP(2-) (RHEA:54241)
4. 1 CDP-choline + 1 1-hexadecanoyl-2-(9Z-octadecenoyl)-sn-glycerol => 1 H+ + 1 CMP(2-) + 1 1-hexadecanoyl-2-(9Z-octadecenoyl)-sn-glycero-3-phosphocholine (RHEA:54245)
5. 1 1,2-di-(9Z-octadecenoyl)-sn-glycerol + 1 CDP-ethanolamine => 1 1,2-di-(9Z-octadecenoyl)-sn-glycero-3-phosphoethanolamine + 1 H+ + 1 CMP(2-) (RHEA:54249)
6. 1 CDP-ethanolamine + 1 1-hexadecanoyl-2-(9Z-octadecenoyl)-sn-glycerol => 1 1-hexadecanoyl-2-(9Z-octadecenoyl)-sn-glycero-3-phosphoethanolamine + 1 H+ + 1 CMP(2-) (RHEA:54253)
7. 1 1-hexadecanoyl-2-(4Z,7Z,10Z,13Z,16Z,19Z-docosahexaenoyl)-sn-glycerol + 1 CDP-choline => 1 CMP(2-) + 1 1-hexadecanoyl-2-(4Z,7Z,10Z,13Z,16Z,19Z-docosahexaenoyl)-sn-glycero-3-phosphocholine + 1 H+ (RHEA:54333)
8. 1 CDP-choline + 1 1,2-di-(9Z-hexadecenoyl)-sn-glycerol => 1 H+ + 1 CMP(2-) + 1 1,2-di-(9Z-hexadecenoyl)-sn-glycero-3-phosphocholine (RHEA:54337)
9. 1 CDP-ethanolamine + 1 1,2-di-(9Z-hexadecenoyl)-sn-glycerol => 1 CMP(2-) + 1 H+ + 1 1,2-di-(9Z-hexadecenoyl)-sn-glycero-3-phosphoethanolamine (RHEA:54341)
10. 1 1-O-hexadecyl-2-acetyl-sn-glycerol + 1 CDP-choline => 1 H+ + 1 CMP(2-) + 1 1-O-hexadecyl-2-acetyl-sn-glycero-3-phosphocholine (RHEA:54349)
11. 1 1-O-hexadecyl-2-(5Z,8Z,11Z,14Z-eicosatetraenoyl)-sn-glycerol + 1 CDP-choline => 1 CMP(2-) + 1 H+ + 1 1-O-hexadecyl-2-(5Z,8Z,11Z,14Z)-eicosatetraenoyl-sn-glycero-3-phosphocholine (RHEA:54353)